# COLGALT2
Type: protein
Organism: Homo sapiens
Identifier: Q8IYK4
Protein name: Procollagen galactosyltransferase 2

Targets:
1. COLGALT2 up-regulates the activity of COL1A1 by glycosylation. PMID 19075007
2. COLGALT2 up-regulates the activity of COL1A2 by glycosylation. PMID 19075007
3. COLGALT2 up-regulates the activity of COL3A1 by glycosylation. PMID 19075007
4. COLGALT2 up-regulates the activity of COL4A1 by glycosylation. PMID 19075007